Possible Homo sapiens genes, matched automatically to the figure's text: HUWE1, ITCH, NEDD4L, SMURF1, SMURF2, HERC1, HERC4, NEDD4, PTEN, WWP1, UBR5, WWP2, MYC

Caption: An overview of intracellular signaling pathway regulation by the HECT E3 ubiquitin ligases. Signaling pathways that are enhanced by a HECT E3 ubiquitin ligase are denoted with green arrows, while those that are downregulated are highlighted with a red cross. Details on the specific regulatory effect that some of the HECT E3 ubiquitin ligases have in the Wnt, TGF-β and Notch signaling pathways are shown in . There still remain many unanswered questions on the specific role(s) and/or function(s) that the HECT E3 ubiquitin ligases have in each of these pathways.
Paper: HECT E3 ubiquitin ligases – emerging insights into their biological roles and disease relevance. Yaya Wang, et al. J Cell Sci. 2020 Apr 1;133(7):jcs228072. PMC7157599, F2
Pathway figure: An overview of intracellular signaling pathway regulation by the HECT E3 ubiquitin ligases
